# CYC1
Organism: Homo sapiens
Identifier: P08574
Protein name: Cytochrome c1, heme protein, mitochondrial

Regulation collected from pathway and interaction resources:
GSK3B (Glycogen synthase kinase-3 beta) inhibits CYC1 [TCRcuration; PMID 12851486, 23109003]
TBP (TATA-box-binding protein) induces transcription of CYC1 [ExTRI, NTNU.Curated; PMID 11401707, 7991556]
E2F6 (Transcription factor E2F6) induces transcription of CYC1 [TRRUST, DoRothEA confidence D; PMID 10998368]
ESRRA (Steroid hormone receptor ERR1) induces transcription of CYC1 [ExTRI, NTNU.Curated; PMID 16267049]
Binding partners, no direction known: CYC1 [HINT, HPRD; PMID 15544925, 28844695]; CYCS [HPRD, SPIKE; PMID 6262312, 16713569]; UQCRB [HINT, IntAct; PMID 28844695, 33961781, 28514442]; UQCRFS1 [HINT, HPRD; PMID 28844695, 2999105]

Intercellular roles and location: intracellular, transmembrane, transmembrane predicted
SignaLink pathways: T-cell receptor